Organism: Homo sapiens
Category: Drug Action

Compounds and other labels in the diagram:
Desloratadine

Pathway: Desloratadine Drug Metabolism Action Pathway (PW145065)